MNXR170193: sterol 14alpha-demethylase

Reaction: 3 reduced [NADPH--hemoprotein reductase] + a 14alpha-methyl steroid + 3 O2 = 3 oxidized [NADPH--hemoprotein reductase] + a Delta(14) steroid + formate + 4 H2O
Not balanced or not checked.
Compounds:
- reduced [NADPH--hemoprotein reductase] (MNXM1090405; rheaG:11964)
- a 14alpha-methyl steroid (MNXM114609; chebi:138029), C20H33*, charge 0, SMILES [*]C1CC[C@@]2(C)C3CCC4CCCCC4(C)C3CCC12C
- O2 (MNXM735438; chebi:15379), O2, charge 0, SMILES O=O
- oxidized [NADPH--hemoprotein reductase] (MNXM1090406; rheaG:11965)
- a Delta(14) steroid (MNXM114633; chebi:138031), C19H29*, charge 0, SMILES [*]C1CC=C2C3CCC4CCCCC4(C)C3CCC21C
- formate (MNXM39; chebi:15740), CHO2, charge -1, SMILES [H]C(=O)[O-]
- H2O (WATER; mnx:WATER), H2O, charge 0, SMILES [H]O[H]
EC numbers: 1.14.14.154 (sterol 14alpha-demethylase)

The same reaction in each source database:
- Rhea 54028: a 14alpha-methyl steroid + 3 reduced [NADPH--hemoprotein reductase] + 3 O2 = a Delta(14) steroid + formate + 3 oxidized [NADPH--hemoprotein reductase] + 4 H2O + 4 H(+)
